Interleukin-6 and Neural Stem Cells: More Than Gliogenesis.
Interleukin-6 and Neural Stem Cells: More Than Gliogenesis. Omedul Islam, et al. Mol Biol Cell. 2009 Jan 1;20(1):188-199. PMC2613125, F6

IL-6—and depending on the presence of its soluble IL-6R—induces neural stem cells (NSCs) differentiation into astrocytes [via glia progenitor cells (GPC), pathway indicated by green arrows] and neurons [via neuronal progenitor cells (NPC), pathway indicated by red arrows]. During neurodegenerative processes apoptotic neurons release sIL-6R (purple receptor symbols) by shedding, whereas activated astrocytes release IL-6 (red circle). Via trans-signaling they can act on NSCs, which express (as GPCs and NPCs) very low or no IL-6 receptors but the common signaling receptor subunit gp130 (shown as green receptor-dimer symbols) that is used by all members of the IL-6-receptor family (; ). Although EGF and bFGF maintain NSCs' self-renewal, the IL-6–sIL-6R complex overrides those activities mediating NSCs differentiation. In contrast, classical neurotrophic factors such as NGF, BDNF, or NT-3 are unable to overcome EGF signaling. Increased gp130 expression on NSCs/NPCs and IL-6R-NGFR/TRKA (blue receptor symbols) transactivation by IL-6R/gp130 (white dotted line) enhances neuronal differentiation. Differentiated neurons express then various neurotrophic factors for their survival and proper functioning. Inhibiting the glia-differentiation pathway by, for instance, p-STAT-inhibitors (inhibition of nuclear transcription factor activity of p-STATs but not complete down-regulation of their expression) may turn H-IL-6 into an interesting potential therapeutic factor, acting on the MAPK/CREB signaling pathway, for the treatment of neurodegenerative diseases.

Automatic matches of the figure's words to Mus musculus gene names (unchecked): Bdnf, Ngf, Egf, Cntf
